Pathway figure: Roles of TLR signaling in glial cells, endothelial cells, leukocytes and neuronal cells during the pathogenesis of ischemic stroke
Paper: Toll-Like Receptors in Neurodegeneration. Eitan Okun, et al. Brain Res Rev. ;59(2):278-292. PMC2679904, Figure 2
Candidate Homo sapiens genes, from OCR of the figure and alias matching: TLR3, ICAM1, TLR6, TLR2, TLR1, TLR5, RELB, NFKB1, TLR4, TLR8, TLR9, RELA, REL, TLR7, NFKB2, TLR10

Caption: The roles of TLR signaling in glial cells, endothelial cells, leukocytes and neuronal cells during the pathogenesis of ischemic stroke. During ischemic stroke, TLRs are activated and induce NFκB activation in glial cells, endothelial cells and infiltrating lymphocytes. In neurons, the JNK/AP-1 pathway is activated. This culminates in proinflammatory cytokines and chemokines secretion, nitric oxide synthase and cox-2 expression induction. Endothelial cells dysfunction causes blood-brain-barrier permeability which promotes further lipid peroxidation, apoptosis of neurons, infarct and neurological deficits as the final outcome.
